GABRA3 mutation
KEGG variant 2556v1, Homo sapiens
Type: Loss of function
Gene: GABRA3  gamma-aminobutyric acid receptor subunit alpha-3 precursor

[Variations]
mutations; OmimVar: 305660

[Networks]
Neuroactive ligand signaling (nt06544)

[Diseases]
X-linked epilepsy-2 with or without impaired intellectual development and dysmorphic features (H02889)

[References]
Niturad CE et al. Rare GABRA3 variants are associated with epileptic seizures, encephalopathy and dysmorphic features. Brain 140:2879-2894 (2017) doi:10.1093/brain/awx236
